Ipomeamarone
KEGG compound C09689
Also called: (+)-Ngaione

Properties
- Formula: C15H22O3
- Exact mass: 250.1569
- Mol weight: 250.33

Classification
- Lipids > PR  Prenol lipids > PR01 Isoprenoids > PR0103 C15 isoprenoids (sesquiterpenes) > PR010302 Furanoid farnesane sesquiterpenoids
- Phytochemical compounds > Terpenoids > Sesquiterpenoids (C15) > Farnesenes

Cross-references
- CAS: 494-23-5
- PubChem: 11879
- KNApSAcK: C00003152
- NIKKAJI: J13.344B
